ECM Glycoproteins
Organism: Homo sapiens
Source: Matrisome, subclass

Members (575):
A6NNA4, A6PWM2, A8MVC2, A8MZG1, ABI3BP, ADIPOQ, AEBP1, AGRN, AMBN, AMELX, AMELY, ANOS1, B0QYK2, B0QYK3, B0QYK4, B0QYK5, B1AHL2, B1AHM5, B1AHM6, B1AHM7, B1AHM8, B1AHM9, B1AHN3, B3KW70, B3KWK7, B4DHS6, B4DJL6, B4DKF0, B4DNS5, B4DQH6, B4DS56, B4DSV9, B4DVT3, B4DY31, B5MD45, B5MDP7, B7Z7Q7, B7Z8V9, B8ZZC1, BGLAP, BMPER, BSPH1, C9IZ84, C9J296, C9J370, C9J4H7, C9J4I9, C9J4J8, C9J6F5, C9J6H2
C9J7W4, C9J8S9, C9JC84, C9JD84, C9JDW2, C9JER0, C9JEU5, C9JJR8, C9JLQ8, C9JMJ0, C9JMX4, C9JMY1, C9JPQ9, C9JPZ9, C9JQS6, C9JQX7, C9JU00, C9JUM4, C9JW52, C9JXF9, C9JXX4, C9JYX9, CCN1, CCN2, CCN3, CCN4, CCN5, CCN6, CDCP2, CILP, CILP2, COCH, COLQ, COMP, CRELD1, CRELD2, CRIM1, CRISPLD1, CRISPLD2, CTHRC1, D3YTG3, D6R972, D6RA29, D6RA41, D6RAC8, D6RB12, D6RBX4, D6RBY3, D6RE63, D6REL8
D6REX2, D6RF18, D6RFW6, D6RFY9, D6RG24, D6RH31, D6RIH5, D6RJD2, D6RJI3, DMBT1, DMP1, DPT, DSPP, E5RFD7, E5RFQ2, E5RG88, E5RG96, E5RGU9, E5RH25, E5RH26, E5RHF3, E5RHQ6, E5RIV5, E5RJ59, E5RJA5, E5RJM4, E5RJS4, E5RK62, E5RK79, E5RK99, E7EN51, E7EN65, E7ENM0, E7ENW7, E7EP82, E7EPA6, E7EPG1, E7EQH8, E7ES19, E7ETP7, E7EU82, E7EV71, E7EVQ5, E7EWS8, E9PC64, E9PC84, E9PCS6, E9PCX4, E9PF42, E9PFI9
E9PGX4, E9PHW4, E9PI47, E9PKA3, E9PKW1, E9PLG7, E9PMB3, E9PN12, E9PNB8, E9PNX8, E9PP07, E9PPR9, E9PPT7, E9PQ62, E9PRB5, E9PRF2, E9PRQ8, E9PRU1, E9PSC1, ECM1, ECM2, EDIL3, EFEMP1, EFEMP2, EGFLAM, ELN, ELSPBP1, EMID1, EMILIN1, EMILIN2, EMILIN3, EYS, F5GY03, F5GYX4, F5H0U4, F5H1C0, F5H1Y9, F5H2W4, F5H331, F5H413, F5H4E2, F5H4Y3, F5H4Z8, F5H520, F5H5D6, F5H6I3, F5H7V9, F5H7Z2, F6U495, F8VRQ0
F8VVA5, F8VVB6, F8VXR5, F8VYK9, F8VZ72, F8W0I7, F8W1A2, F8W1I8, F8W6P4, F8W737, F8WAA0, F8WBX4, F8WBY3, F8WC24, F8WD48, F8WD56, F8WDD3, F8WDX7, FBLN1, FBLN2, FBLN5, FBLN7, FBN1, FBN2, FBN3, FGA, FGB, FGG, FGL1, FGL2, FN1, FNDC1, FNDC7, FNDC8, FRAS1, G3V0G6, G3V0J1, G3V2P8, G3V329, G3V3X5, G3V3Y2, G3V4C4, G3V4U0, G3V511, G3V5G6, G3V5P6, G3V5V4, G3V5X3, G3XA98, G3XAI2
G3XAP6, G5E950, GAS6, GLDN, H0Y351, H0Y3J4, H0Y3M4, H0Y3Q4, H0Y3X1, H0Y485, H0Y4K8, H0Y5I1, H0Y5K2, H0Y668, H0Y6W4, H0Y7Z1, H0Y897, H0Y8L3, H0Y8M1, H0Y8M8, H0Y8V2, H0Y968, H0Y9A6, H0Y9C9, H0Y9D7, H0Y9Z6, H0YA60, H0YA65, H0YAB8, H0YAH8, H0YAK9, H0YAP4, H0YAP9, H0YAQ5, H0YAV0, H0YBD5, H0YBF2, H0YBJ4, H0YBM3, H0YBN2, H0YBU5, H0YBV5, H0YC99, H0YCB5, H0YCG4, H0YCP4, H0YCR9, H0YCW7, H0YDN0, H0YDS6
H0YE75, H0YEA0, H0YED8, H0YEL2, H0YEM4, H0YET5, H0YEU0, H0YF18, H0YF54, H0YF57, H0YG03, H0YG11, H0YGS3, H0YGZ3, H0YGZ6, H0YHY5, H0YI34, H0YIT4, H0YJ20, H0YJA1, H0YJJ0, H0YJV3, H0YJW4, H0YKB5, H0YKS8, H0YM22, H0YMM2, H0YN80, H0YND0, H3BMK7, H3BN95, H3BNR6, H3BP17, H3BRY6, H3BS62, H3BSX8, H3BSZ9, H3BT02, H3BTG8, H3BTI0, H3BTP0, H3BTX3, H3BUS3, H3BV25, H7BXL0, H7BXL8, H7BY04, H7BYY9, H7BZ65, H7BZ76
H7BZF4, H7C0D4, H7C0I7, H7C0W8, H7C1A3, H7C1H0, H7C1J5, H7C1M6, H7C1R9, H7C1W1, H7C1Z0, H7C2B0, H7C2H6, H7C2H7, H7C2L3, H7C2T6, H7C300, H7C391, H7C3D7, H7C3K0, H7C3W2, H7C458, H7C4B5, H7C4D5, H7C4H3, H7C4L5, H7C4M2, H7C4N5, H7C4S3, H7C4T1, H7C4X4, H7C520, H7C524, H7C556, H7C587, H7C5D5, H7C5J6, H7C5S3, H9KVB3, HMCN1, HMCN2, I3L4K4, IBSP, IGFALS, IGFBP1, IGFBP2, IGFBP3, IGFBP4, IGFBP5, IGFBP6
IGFBP7, IGFBPL1, IGSF10, INTS14, INTS6L, J3KNC5, J3KNQ2, J3KQ66, J3KQJ9, J3QKP2, J3QLP3, J3QRR0, J3QSU6, K4DIA6, K7EIP4, K7EMU9, K7ENQ0, K7EPJ4, K7EPP3, K7EQ42, K7ERM0, K7ES70, KCP, LAMA1, LAMA2, LAMA3, LAMA4, LAMA5, LAMB1, LAMB2, LAMB3, LAMB4, LAMC1, LAMC2, LAMC3, LGI1, LGI2, LGI3, LGI4, LRG1, LTBP1, LTBP2, LTBP3, LTBP4, M0QXL8, M0QXV3, M0QXZ9, M0QYE9, M0QZH6, M0QZX0
M0R006, M0R179, M0R2Q5, M0R331, M0R351, MATN1, MATN2, MATN3, MATN4, MEPE, MFAP1, MFAP2, MFAP3, MFAP4, MFAP5, MFGE8, MGP, MMRN1, MMRN2, MXRA5, NDNF, NELL1, NELL2, NID1, NID2, NPNT, NTN1, NTN3, NTN4, NTN5, NTNG1, NTNG2, O95958, OIT3, OTOG, OTOL1, PAPLN, PCOLCE, PCOLCE2, POMZP3, POSTN, PXDN, PXDNL, Q2HIZ1, Q3LGB0, Q3T1A9, Q580Q6, Q5JPC9, Q5RI53, Q5T0V0
Q5T0V2, Q5T0V4, Q5T466, Q5T471, Q5T9F3, Q5T9F4, Q5TCP6, Q5THA1, Q6LET9, Q8IY13, R4GMY6, R4GNC7, RELN, RSPO1, RSPO2, RSPO3, RSPO4, S4R3C6, S4R408, SBSPON, SLIT1, SLIT2, SLIT3, SMOC1, SMOC2, SNED1, SPARC, SPARCL1, SPON1, SPON2, SPP1, SRPX, SRPX2, SSPOP, SVEP1, TECTA, TECTB, TGFBI, THBS1, THBS2, THBS3, THBS4, THSD4, TINAG, TINAGL1, TNC, TNFAIP6, TNN, TNR, TNXB
TSKU, TSPEAR, V9GY37, V9GY43, V9GYS9, VIT, VTN, VWA1, VWA2, VWA3A, VWA3B, VWA5A, VWA5B1, VWA5B2, VWA7, VWCE, VWDE, VWF, X1WI29, X6R3P0, ZP1, ZP2, ZP3, ZP4, ZPLD1